Glutamate metabolism in Plasmodium vivax Sal-1
Subsystem of iAM_Pv461, a genome-scale metabolic model of Plasmodium vivax Sal-1. It holds 6 reactions and 7 genes.
The model file names no subsystems; reactions are grouped by the subsystem or pathway that their identifiers have in BiGG, VMH, KEGG or MetaCyc, so a group may be only a fragment of its pathway.

- Oxidized glutathione + H+ + NADPH ⇌ 2 Reduced glutathione + NADP+ in the chloroplast. Glutathione-disulfide reductase (NADP), chloroplast (EC 1.8.1.7), encoded by PVX_085490 or PVX_099600.
- ATP + L-Glutamate + Ammonium → ADP + L-Glutamine + H+ + Phosphate in the cytosol. Glutamine synthetase (EC 6.3.1.2), encoded by PVX_099540.
- 2-Oxoglutarate + L-Glutamine + H+ + NADH → 2 L-Glutamate + NAD+ in the cytosol. Glutamate synthase  NADH2 (EC 1.4.1.14), encoded by PVX_084770.
- L-Glutamate + H2O + NAD+ ⇌ 2-Oxoglutarate + H+ + NADH + Ammonium in the cytosol. Glutamate dehydrogenase  NAD (EC 1.4.1.3, 1.4.1.2, 1.4.1.4), encoded by PVX_093640.
- L-Glutamate + H2O + NADP+ ⇌ 2-Oxoglutarate + H+ + NADPH + Ammonium in the cytosol. Glutamate dehydrogenase (NADP) (EC 1.4.1.13, 1.4.1.3, 1.4.1.4), encoded by PVX_085005 or PVX_085625.
- 2-Oxoglutarate + L-Glutamine + H+ + NADPH → 2 L-Glutamate + NADP+ in the cytosol. Glutamate synthase (NADPH) (EC 1.4.1.13), encoded by PVX_084770.